Kinetic measurements of one enzymatic reaction
Trichoderma harzianum: chitinase (EC 3.2.1.14), Chit37 (B2VQD9). Source: Isolation and characterization of three chitinases from Trichoderma harzianum (PMID 1606968).
  - forward direction; tissue culture filtrate; rate law Michaelis-Menten; pH 6, 37 °C; Km(p-Nitrophenyl-N,N'-diacetylchitobiose) 0.0007 M, Vmax 0.000285 mol s^-1 g^-1, concentration(p-Nitrophenyl-N,N'-diacetylchitobiose) 0.00025 to 0.005 M
Trichoderma harzianum: chitinase (EC 3.2.1.14), chit42 (P48827). Source: Isolation and characterization of three chitinases from Trichoderma harzianum (PMID 1606968).
  - forward direction; tissue culture filtrate; rate law Michaelis-Menten; pH 6, 37 °C; Vmax 1e-05 mol s^-1 g^-1, Km(p-Nitrophenyl-N,N'-diacetylchitobiose) 0.00085 M, concentration(p-Nitrophenyl-N,N'-diacetylchitobiose) 0.00025 to 0.005 M

Reaction: H2O + p-Nitrophenyl-N,N'-diacetylchitobiose <-> p-Nitrophenol + N,N'-Diacetylchitobiose (SABIO-RK)